EC 3.2.1.73: licheninase (BRENDA) (part 3 of 15)
Reaction: beta-D-glucopyranosyl-(1-3)-beta-D-glucopyranosyl-(1-3)-beta-D-glucopyranosyl-(1-4)-beta-D-glucopyranosyl-(1-3)-beta-D-glucopyranose + 4 H2O = 5 beta-D-glucopyranose

Substrates and products (continued):
- the enzyme exhibits higher activity toward beta-glucan than toward xyloglucan and carboxymethyl cellulose suggesting that the enzyme corresponds to a beta-1,3-1,4-glucanase. No activity with Avicel and beechwood xylan; Aspergillus fumigatus, Aspergillus fumigatus CBS 101355, Aspergillus fumigatus ATCC MYA-4609, Aspergillus fumigatus FGSC A1100, Aspergillus fumigatus Af293 [Bernardi 2018]
- the enzyme is a conformation-retaining and is only active toward glucan containing beta-1,3-1,4-linkages. No activity with laminarin and carboxymethyl cellulose; Aspergillus niger, Aspergillus niger US368 [Elgharbi 2013]
- the enzyme is active with beta-D-glucans containing (1->3)- and (1->4)-bonds (EC 3.2.1.73, licheninase) and with beta-D-glucans containing only (1->4)-bonds (EC 3.2.1.4, cellulase). It shows an exclusive endoacting mechanism. No activity with 4-nitrophenyl beta-D-glucopyranoside, 4-nitrophenyl beta-D-cellobioside, avicel, curdlan, laminarin, cellulose, carboxymethyl cellulose, and xylan; uncultured bacterium [Schroeder 2018]
- the enzyme shows only residual activity against 1,3-beta-glucan (laminarin) or no activity at all against 1,4-beta-glucan (cellulose), chitin, xylan, or manan; Rhizopus microsporus [Celestino 2006]
- the enzyme shows strict substrate specificity for barley beta-glucan, oat beta-glucan and lichenan, but is not active with other tested polysaccharides and synthetic 4-nitrophenyl derivates; Malbranchea cinnamomea, Malbranchea cinnamomea S168 [Yang 2014]
- the enzyme specifically cleaves beta-1,4-linkages next to beta-1,3-linkages and is active on linear 1,3-beta-D-glucans with 3-6 monomers and on a glucan tetrasaccharide containing two beta-1,4-linkages separated by one beta-1,3-linkage. Enzyme-substrate complex structure analysis using wild-type and mutant enzymes with glucan oligomers, binding structure and substrate recognition, overview; Zobellia galactanivorans [Labourel 2014]
- the enzyme specifically cleaves the beta-1,4-glycosidic bonds adjacent to beta-1,3-linkages in polysaccharides such as beta-D-glucan or lichenan. Computer modeling of active-site bound oligosaccharides, overview; Paecilomyces sp. 'thermophila', Paecilomyces sp. (in: Eurotiomycetes), Paecilomyces sp. (in: Eurotiomycetes) J18 [Cheng 2014a]
- the purified enzyme fraction shows no activity on laminarin and xylan; Trichoderma koningii, Trichoderma koningii ZJU-T [Wang 2007]
- thin layer chromatography product analysis, overview. Poor activity with laminarin, no activity with birchwood xylan, carboxymethyl cellulose, pullulan, soluble starch, locust bean gum, cellulose, Avicel, beta-1,3-glucan, 4-nitrophenyl-beta-D-glucopyranoside, 4-nitrophenyl-beta-D-xylopyranoside, and 4-nitrophenyl-beta-D-galactopyranoside, substrate specificity, overview; Rhizomucor miehei, Rhizomucor miehei CAU432 [Tang 2012]
- thin layer product identification; Bacillus sp. (in: Bacteria), Bacillus sp. (in: Bacteria) SJ-10 [Kim 2013]
- (1-3,1-4)-beta-D-glucan + H2O -> ? (i.e. barley (1-3,1-4)-beta-glucan); Hordeum vulgare [Stewart 2001]
- 1,3-1,4-beta-D-glucan + H2O -> ?; Fibrobacter succinogenes [Huang 2012]
- 1,3-1,4-beta-glucan + H2O -> ?; Rhizopus microsporus [Celestino 2006]
- 2,4-dinitrophenyl-beta-D-Glc-(1-4)-beta-D-Glc-(1-3)-beta-D-Glc + H2O -> 2,4-dinitrophenol + beta-D-Glc-(1-4)-beta-D-Glc-(1-3)-beta-D-Glc; Bacillus licheniformis [Abel 2003]
- 3,4-dinitrophenyl-beta-D-Glc-(1-4)-beta-D-Glc-(1-3)-beta-D-Glc + H2O -> 3,4-dinitrophenol + beta-D-Glc-(1-4)-beta-D-Glc-(1-3)-beta-D-Glc; Bacillus licheniformis [Abel 2003]
- 4-methylumbelliferyl 3-O-beta-cellobiosyl-beta-D-glucopyranoside + H2O -> 4-methylumbelliferone + 3-O-beta-cellobiosyl-beta-D-glucopyranoside; Bacillus licheniformis [Gargallo 2006]
- 4-methylumbelliferyl 3-O-beta-cellobiosyl-beta-D-glucoside -> 4-methylumbelliferone + 3-O-beta-cellobiosyl-beta-D-glucose; Bacillus licheniformis [Abel 2001]
- 4-methylumbelliferyl beta-D-cellobioside + beta-D-Glc-(1-3)-alpha-D-Glc-fluoride -> 4-methylumbelliferyl-beta-D-Glc-(1-3)-beta-D-Glc-(1-4)-beta-D-Glc + F-; Bacillus licheniformis [Faijes 2003]
- 4-methylumbelliferyl beta-D-cellobioside + beta-D-Glc-(1-4)-beta-D-Glc-(1-3)-alpha-D-Glc-fluoride -> 4-methylumbelliferyl-beta-D-Glc-(1-4)-beta-D-Glc-(1-3)-beta-D-Glc-(1-4)-beta-D-Glc + F-; Bacillus licheniformis [Faijes 2003]
- 4-methylumbelliferyl beta-D-cellobioside + beta-D-Glc-(1-4)-beta-D-Glc-(1-4)-beta-D-Glc-(1-3)-alpha-D-Glc-fluoride -> 4-methylumbelliferyl-beta-D-Glc-(1-4)-beta-D-Glc-(1-4)-beta-D-Glc-(1-3)-beta-D-Glc-(1-4)-beta-D-Glc-(1-4)-beta-D-Glc + F-; Bacillus licheniformis [Faijes 2003]
- 4-methylumbelliferyl cellobiose + H2O -> ?; Synechocystis sp. PCC 6803 [Fukamizo 2008]
- 4-methylumbelliferyl laminaribiose + H2O -> ?; Synechocystis sp. PCC 6803 [Fukamizo 2008]
- 4-methylumbelliferyl-(1,3)-beta-D-glucooligosaccharides + H2O -> 4-methylumbelliferol + beta-D-oligosaccharides; Rhodothermus marinus [Borriss 2003]
- 4-methylumbelliferyl-beta-D-Gal-(1-4)-beta-D-Glc-(1-3)-beta-D-Glc + H2O <=> ? (Gal substrate has a 1.3fold higher kcat/KM-value than Glc substrate); Bacillus licheniformis [Fairweather 2002]
- 4-methylumbelliferyl-beta-D-Glc-(1-3)-beta-D-Glc + H2O -> 4-methylumbelliferone + beta-D-Glc-(1-3)-beta-D-Glc; Bacillus licheniformis [Abel 2003]
- 4-methylumbelliferyl-beta-D-Glc-(1-4)-beta-D-Glc-(1-3)-beta-D-Glc + H2O -> 4-methylumbelliferone + beta-D-Glc-(1-4)-beta-D-Glc-(1-3)-beta-D-Glc; Bacillus licheniformis [Abel 2003]
- 4-methylumbelliferyl-beta-D-Glc-(1-4)-beta-D-Glc-(1-3)-beta-D-Glc + H2O <=> ? (Gal substrate has a 1.3fold higher kcat/KM-value than Glc substrate); Bacillus licheniformis [Fairweather 2002]
- 4-methylumbelliferyl-beta-D-Glc-(1-4)-beta-D-Glc-(1-4)-beta-D-Glc-(1-3)-beta-D-Glc + H2O -> 4-methylumbelliferone + beta-D-Glc-(1-4)-beta-D-Glc-(1-4)-beta-D-Glc-(1-3)-beta-D-Glc; Bacillus licheniformis [Abel 2003]
- 4-methylumbelliferyl-beta-D-Glc-(1-4)-beta-D-Glc-(1-4)-beta-D-Glc-(1-4)-beta-D-Glc-(1-3)-beta-D-Glc + H2O -> 4-methylumbelliferone + beta-D-Glc-(1-4)-beta-D-Glc-(1-4)-beta-D-Glc-(1-4)-beta-D-Glc-(1-3)-beta-D-Glc; Bacillus licheniformis [Abel 2003]
- 4-nitrophenyl beta-D-cellobioside + H2O -> ? (1% of the activity with carboxymethyl-cellulose); Bacillus subtilis [Jung 2010]
- 4-nitrophenyl beta-D-glucopyranosyl-(1-4)-beta-D-glucopyranosyl-(1-4)-beta-D-glucopyranosyl-(1-3)-2-deoxy-beta-D-erythro-pentopyranoside + H2O -> ? (2-deoxy analog is better substrate than corresponding 2-hydroxy substrate); Bacillus sp. (in: Bacteria) [Planas 2003]
- 4-nitrophenyl beta-D-glucopyranosyl-(1-4)-beta-D-glucopyranosyl-(1-4)-beta-D-glucopyranosyl-(1-3)-beta-D-arabinopyranoside + H2O -> ? (2-deoxy analog is better substrate than corresponding 2-hydroxy substrate); Bacillus sp. (in: Bacteria) [Planas 2003]
- alpha-laminaribiosyl fluoride + 4-methylumbelliferyl-beta-D-Glc-(1-3)-beta-D-Glc -> 4-methylumbelliferyl-beta-D-Glc-(1-3)-beta-D-Glc-(1-4)-beta-D-Glc-(1-3)-beta-D-Glc + F-; Bacillus licheniformis [Faijes 2003]
- alpha-laminaribiosyl fluoride + 4-methylumbelliferyl-beta-D-Glc-(1-4)-beta-D-Glc -> 4-methylumbelliferyl-beta-D-Glc-(1-3)-beta-D-Glc-(1-4)-beta-D-Glc-(1-4)-beta-D-Glc + F-; Bacillus licheniformis [Faijes 2003]
- alpha-laminaribiosyl fluoride + 4-methylumbelliferyl-beta-D-glucopyranoside -> 4-methylumbelliferyl-beta-D-Glc-(1-3)-beta-D-Glc-(1-4)-beta-D-Glc + F-; Bacillus licheniformis [Faijes 2003]
- alpha-laminaribiosyl fluoride + 4-methylumbelliferyl-beta-D-xylopyranoside -> 4-methylumbelliferyl-beta-D-Glc-(1-3)-beta-D-Glc-(1-4)-beta-D-Xyl + F-; Bacillus licheniformis [Faijes 2003]
- alpha-laminaribiosyl fluoride + 4-nitrophenyl-beta-D-Glc-(1-4)-beta-D-Glc -> 4-nitrophenyl-beta-D-Glc-(1-3)-beta-D-Glc-(1-4)-beta-D-Glc-(1-4)-beta-D-Glc + F-; Bacillus licheniformis [Faijes 2003]
- alpha-laminaribiosyl fluoride + 4-nitrophenyl-beta-D-glucopyranoside -> 4-nitrophenyl-beta-D-Glc-(1-3)-beta-D-Glc-(1-4)-beta-D-Glc + F-; Bacillus licheniformis [Faijes 2003]
- alpha-laminaribiosyl fluoride + 4-nitrophenyl-beta-D-xylopyranoside -> 4-nitrophenyl-beta-D-Glc-(1-3)-beta-D-Glc-(1-4)-beta-D-Xyl + F-; Bacillus licheniformis [Faijes 2003]
- alpha-laminaribiosyl fluoride + methyl beta-D-Glc-(1-3)-beta-D-Glc -> methyl beta-D-Glc-(1-3)-beta-D-Glc-(1-4)-beta-D-Glc-(1-3)-beta-D-Glc + F-; Bacillus licheniformis [Faijes 2003]
- alpha-laminaribiosyl fluoride + methyl beta-D-Glc-(1-4)-beta-D-Glc -> methyl beta-D-Glc-(1-3)-beta-D-Glc-(1-4)-beta-D-Glc-(1-4)-beta-D-Glc + F-; Bacillus licheniformis [Faijes 2003]
- arabinoxylan + H2O -> ?; Bacteroides ovatus [Beckmann 2006]
- avicel + H2O -> ? (50% of the activity with carboxymethyl-cellulose); Bacillus subtilis, Bacillus subtilis A8-8 [Jung 2010]
- azo blue barley beta-glucan + H2O -> ?; Bacillus velezensis, Bacillus tequilensis, Bacillus tequilensis CGX 5-1 [Niu 2016a, Niu 2016b]
- AZO blue beta-glucan + H2O -> ?; Bacillus amyloliquefaciens [Niu 2014]
- azo-barley glucan + H2O -> ?; Bacillus tequilensis [Niu 2017]
- barley 1,3-1,4-beta glucan + H2O -> ?; Acetivibrio thermocellus [Fernandes 2016]
- barley beta-D-glucan + H2O -> ?; Hordeum vulgare, Paenibacillus sp., Paenibacillus sp. X4 [Gianinetti 2007, Na 2015, Baek 2017]
- barley beta-glucan + H2O -> 3-O-beta-cellobiosyl-D-glucose + 3-O-beta-cellotriosyl-D-glucose (product: oligosaccharides, mainly trisaccharide and tetrasaccharide); Bacillus licheniformis, Bacillus licheniformis UEB CF [Chaari 2012]
- barley beta-glucan + H2O -> 3-O-beta-cellobiosyl-D-glucose + 3-O-beta-cellotriosyl-D-glucose + ?; Bacillus subtilis [Yoo 2007]
- barley beta-glucan + H2O -> ?; Acetivibrio thermocellus, Bacillus licheniformis, Bacillus licheniformis EGW039 / CGMCC 0635, Fibrobacter succinogenes, Streptococcus equinus, Enterococcus faecium, Clostridium perfringens, Bacteroides ovatus, Trichoderma koningii, Trichoderma koningii ZJU-T, Synechocystis sp. PCC 6803, Acetivibrio thermocellus DSM 1237, Paecilomyces sp. 'thermophila', Paecilomyces sp. (in: Eurotiomycetes), Paecilomyces sp. (in: Eurotiomycetes) J18, Bacillus subtilis, Bacillus subtilis SU40, Paenibacillus sp., Paenibacillus sp. S09, Malbranchea cinnamomea, Malbranchea cinnamomea S168, Bacillus licheniformis GZ-2, Bacillus sp. SJ-10, Bacillus pumilus, Bacillus tequilensis, Bacillus tequilensis CGX 5-1, Thermotoga maritima, Thermotoga maritima DSM 3109 [Taylor 2005, Teng 2006, Teng 2007, Liu 2007, Beckmann 2006, Wang 2007, Fukamizo 2008, Huang 2012, Zhang 2014, Cheng 2014a, Masilamani 2013, Cheng 2014b, Jia 2012, Yang 2014, Gao 2016, Cho 2018, Lee 2017b, Elgharbi 2017, Niu 2016b, Khan 2007]
- barley beta-glucan + H2O -> ? (100% activity); Paenibacillus sp. X4, Paenibacillus barengoltzii, Paenibacillus barengoltzii CAU904 [Baek 2017, Zhang 2017]
- barley beta-glucan + H2O -> ? (63% of the activity with oat gum); Bacillus velezensis [Niu 2016a]
- barley beta-glucan + H2O -> ? (best substrate); Bacillus tequilensis, Bacillus tequilensis CGX5-1, Neocallimastix patriciarum, Neocallimastix patriciarum J11, Thermoascus aurantiacus, Thermoascus aurantiacus CAU830 [Wang 2014, Hung 2012, Yan 2018]
- barley beta-glucan + H2O -> ? (best substrate, 1% w/v substrate concentration, best substrate); Aspergillus fumigatus, Aspergillus fumigatus CBS 101355, Aspergillus fumigatus ATCC MYA-4609, Aspergillus fumigatus FGSC A1100, Aspergillus fumigatus Af293 [Bernardi 2018]
- barley beta-glucan + H2O -> ? (endo-beta-glucanase BP_Cel9A hydrolyzes beta-1,3-1,4-linked barley beta-glucan, best substrate); uncultured bacterium [Schroeder 2018]
- barley beta-glucan + H2O -> ? (hydrolysates from barley beta-glucan or lichenan are primarily glucan oligosaccharides with degrees of polymerization from 2 to 4); Paenibacillus polymyxa, Paenibacillus polymyxa KF-1 [Yuan 2020]
- barley beta-glucan + H2O -> ? (product: pentose, triose, tetarose and a high molecular weight polysaccharide with 1,3 linkage); Bacillus subtilis, Bacillus subtilis GN156 [Apiraksakorn 2008]
- barley beta-glucan + H2O -> ? (product: pentose, triose, tetrose and a high molecular weight polysaccharide with 1,3 linkage); Bacillus subtilis, Bacillus subtilis GN156 [Apiraksakorn 2008]
- barley beta-glucan + H2O -> ? (product: the enzyme produces glucosyl beta-1,3 glucosyl beta-1,4 glucose as the major end product, glucosyl beta-1,4 glucosyl beta-1,3 glucose is not detected); Thermotoga maritima, Thermotoga maritima MSB8 / DSM 3109 / ATCC 43589 [Abdul Sattar Khan 2007]
- barley beta-glucan + H2O -> ? (the main final hydrolysis products from barley beta-glucan are the trisaccharide and the tetrasaccharide, which is typical for true bacterial lichenases); Aspergillus niger, Rasamsonia emersonii, Malbranchea cinnamomea, Laetiporus sulphureus var. miniatus, Paecilomyces sp. 'thermophila', Rhizomucor miehei, Rhizopus microsporus var. microsporus, Aspergillus niger US368, Rasamsonia emersonii CBS 841.70 [Chaari 2019]
- barley beta-glucan + H2O -> beta-D-glucose + cellobiose + ? (enzyme NFEg16A efficiently hydrolyzes the substrate at a high concentration of 15 mg/mL, and releases glucose and cellobiose as its main end products); uncultured Paecilomyces [Ali 2019]
- barley beta-glucan + H2O -> beta-glucan oligosaccharides; Paecilomyces sp. (in: Eurotiomycetes), Paecilomyces sp. (in: Eurotiomycetes) J18, Bacillus sp. (in: Bacteria), Bacillus sp. (in: Bacteria) KCCM 90078, Paenibacillus barengoltzii [Yang 2008, Lee 2017a, Zhang 2017]
- barley beta-glucan + H2O -> cellotriose + cellotetraose + cellobiose + D-glucose (best substrate; product: oligosaccharides, mainly trisaccharide and tetrasaccharide); Rhizomucor miehei, Rhizomucor miehei CAU432, Penicillium sp. 'occitanis', Penicillium sp. 'occitanis' Pol6 [Tang 2012, Chaari 2014]
- barley beta-glucan + H2O -> cellotriose + cellotetraose + cellobiose + D-glucose (product: oligosaccharides (mainly trisaccharide and tetrasaccharide) followed by disaccharide (cellobiose) and glucose are formed as the major products of hydrolysis after a prolonged incubation of 4 h); Aspergillus niger, Aspergillus niger US368 [Elgharbi 2013]
- barley beta-glucan + H2O -> Glc-beta(1,4)-Glc-beta(1,3)-Glc-beta(1,4)-Glc + Glc-beta(1,3)-Glc-beta(1,4)-Glc-OH (product: final products); Saccharophagus degradans, Saccharophagus degradans DSM 17024 [Lafond 2016]
- barley-beta-glucan + H2O -> ?; Bacillus licheniformis [van Lieshout 2012]
- barley-beta-glucan + H2O -> ? (best substrate, azo-barley-glucan as the substrate); uncultured microorganism [Kim 2014]
- beta-(1-3),(1-4)-D-glucan + H2O -> beta-D-glucose + ?; Hordeum vulgare [Roulin 2002]
- beta-1,3-1,4-glucan + H2O -> 3-O-cellobiosyl-D-glucose + 3-O-cellotriosyl-D-glucose (from oat and barley); Bacillus sp. (in: Bacteria), Bacillus sp. (in: Bacteria) SJ-10 [Kim 2013]
- beta-1,3-1,4-glucan + H2O -> ? (from Hordeum vulgare, best substrate); Laetiporus sulphureus [Hong 2009]
- beta-1,3-1,4-glucan + H2O -> ? (source of substrate: barley); Paecilomyces sp. 'thermophila' [Hua 2010]
- beta-1,3/1,4-glucan + H2O -> ? (best substrate is 1,3/1,4-beta-glucan from Hordeum vulgare, and almost equally active from Avena sativa); Oryza sativa Japonica Group, Oryza sativa [Akiyama 2009]
- beta-D-glucan + H2O -> ?; Bacillus subtilis [McCleary 1988]
- beta-D-glucan + H2O -> ? (beta-D-glucan from barley); Bacillus sp. (in: Bacteria), Bacillus amyloliquefaciens, Bacillus pumilus, Niallia circulans, Brevibacillus laterosporus, Paenibacillus polymyxa, Paenibacillus macerans, Triticum aestivum, Bacillus subtilis, Acetivibrio thermocellus [Borriss 1981a, Borriss 1980, Suzuki 1976, Borriss 1989, Lai 1993, Olsen 1991, Schimming 1991]
- beta-D-glucan + H2O -> ? (beta-D-glucan from barley; product: main products are triose and tetraose); Orpinomyces sp. [Chen 1997]
- beta-D-glucan + H2O -> ? (beta-D-glucan from barley; product: oligosaccharides are formed as the major products, no glucose); Oryza sativa [Akiyama 1998]
- beta-D-glucan + H2O -> ? (beta-D-glucan from oat); Fibrobacter succinogenes [Erfle 1988]
- beta-D-glucan + H2O -> ? (beta-D-glucan from oat; product: oligosaccharides are formed as the major products, no glucose); Oryza sativa [Akiyama 1998]
- beta-D-glucan + H2O -> ? (source of substrate: oat); Bacillus amyloliquefaciens, Acetivibrio thermocellus [Sun 2011]
- beta-D-glucan + H2O -> ? (source: barley, best substrate; product: hydrolysis products from barley beta-glucan are 6.8 micromol/ml glucose and 16.3 micromol/ml cellobiose); Bispora sp. [Luo 2010]
- beta-D-glucan + H2O -> ? (the two extremely different folds adopted by GHF16 and GHF17 enzymes, beta-jellyroll and (beta/alpha)8, respectively, accommodate mixed beta-1,3 and beta-1,4 beta-D-glucans or lichenan); Fibrobacter succinogenes [Tsai 2008b]
- beta-glucan + H2O -> ?; Rasamsonia emersonii [McCarthy 2005]
- carboxymethyl beta-glucan + H2O -> ? (carboxymethyl beta-glucan from barley; product: trisaccharide, 53%, tetrasaccharide, 25%); Bacillus subtilis [McCleary 1988]
- carboxymethyl cellulose + H2O -> ?; Paenibacillus polymyxa, Paenibacillus polymyxa KF-1 [Yuan 2020]
- carboxymethyl cellulose + H2O -> ? (1% w/v substrate concentration, low activity); Aspergillus fumigatus, Aspergillus fumigatus CBS 101355, Aspergillus fumigatus ATCC MYA-4609, Aspergillus fumigatus FGSC A1100, Aspergillus fumigatus Af293 [Bernardi 2018]
- carboxymethyl cellulose + H2O -> ? (22.4% activity compared to barley beta-glucan); Paenibacillus sp. X4 [Baek 2017]
- carboxymethyl cellulose + H2O -> ? (32.2% of the activity with barley beta-D-glucan); Paenibacillus sp. [Na 2015]
- carboxymethyl cellulose + H2O -> ? (9.8% of the activity with beta-D-glucan); Bispora sp. [Luo 2010]
- carboxymethyl-cellulose + H2O -> ?; Trichoderma koningii, Trichoderma koningii ZJU-T, Bacillus subtilis [Wang 2007, Jung 2010]
- carboxymethyl-cellulose + H2O -> ? (a negligible amount of hydrolysis of carboxymethyl-cellulose is observed); Thermotoga maritima, Thermotoga maritima MSB8 / DSM 3109 / ATCC 43589 [Abdul Sattar Khan 2007]

References:
[Erfle 1988] Erfle, J.D.; Teather, R.M.; Wood, P.J.; Irvin, J.E. Purification and properties of a 1,3-1,4-beta-D-glucanase (lichenase, 1,3-1,4-beta-D-glucan 4-glucanohydrolase, EC 3.2.1.73) from Bacteroides succinogenes cloned in Escherichia coli (1988), Biochem. J., 255, 833-841.
[McCleary 1988] McCleary, B.V. Lichenase from Bacillus subtilis (1988), Methods Enzymol., 160, 572-575.
[Borriss 1981a] Borriss, R. Purification and characterization of an extracellular beta-glucanase from Bacillus IMET B 376 (1981), Z. Allg. Mikrobiol., 21, 7-17.
[Borriss 1980] Borriss, R.; Zemek, J. beta-1,3-1,4-Glucanase in sporenbildenden Mikroorganismen. III. Substratspezifität und Wirkungsweise einiger Bacillus-beta-Glucan Hydrolasen (1980), Zentralbl. Bakteriol. Parasitenkd. Infektionskr. Hyg. , Abt. II, 135, 696-703.
[Suzuki 1976] Suzuki, H.; Kaneko, T. Degradation of barley glucan and lichenan by a Bacillus pumilus enzyme (1976), Agric. Biol. Chem., 40, 577-586.
[Borriss 1989] Borriss, R.; Olsen, O.; Thomsen, K.K.; von Wettstein, D. Hybrid Bacillus endo-(1-3,1-4)-beta-glucanases: construction of recombinant genes and molecular properties of the gene products (1989), Carlsberg Res. Commun., 54, 41-54.
[Chen 1997] Chen, H.; Li, X.L.; Ljungdahl, L.G. Sequencing of a 1,3-1,4-beta-D-glucanase (lichenase) from the anaerobic fungus Orpinomyces strain PC-2: properties of the enzyme expressed in Escherichia coli and evidence that the gene has a bacterial origin (1997), J. Bacteriol., 179, 6028-6034.
[Akiyama 1998] Akiyama, T.; Kaku, H.; Shibuya, N. Purification, characterization and NH2-terminal sequencing of an endo-(1->3,1->4)-beta-glucanase from rice (Oryza sativa L.) bran (1998), Plant Sci., 134, 3-10.
[Lai 1993] Lai, D.M.L.; Hoj, P.B.; Fincher, G.B. Purification and characterization of (1->3,1->4)-beta-glucan endohydrolases from germinated wheat (Triticum aestivum) (1993), Plant Mol. Biol., 22, 847-859.
[Olsen 1991] Olsen, O.; Borrisss, R.; Simon, O.; Thomsen, K.K. Hybrid Bacillus (1-3,1-4)-beta-glucanases: engineering thermostable enzymes by construction of hybrid genes (1991), Mol. Gen. Genet., 225, 177-185.
[Schimming 1991] Schimming, S.; Schwarz, W.H.; Staudenbauer, W.L. Properties of a thermoactive beta-1,3-1,4-glucanase (lichenase) from Clostridium thermocellum expressed in Escherichia coli (1991), Biochem. Biophys. Res. Commun., 177, 447-452.
[Planas 2003] Planas, A.; Nieto, J.; Abel, M.; Segade, A. Unusual role of the 2-OH group of oligosaccharide substrates in the mechanism of Bacillus 1,3-1,4-beta-glucanase (2003), Biocatal. Biotransform., 21, 223-231.
[Abel 2001] Abel, M.; Planas, A.; Christensen, U. Presteady-state kinetics of Bacillus 1,3-1,4-beta-glucanase: binding and hydrolysis of a 4-methylumbelliferyl trisaccharide substrate (2001), Biochem. J., 357, 195-202.
[Abel 2003] Abel, M.; Iversen, K.; Planas, A.; Christensen, U. Pre-steady-state kinetics of Bacillus licheniformis 1,3-1,4-beta-glucanase: evidence for a regulatory binding site (2003), Biochem. J., 371, 997-1003.
[Faijes 2003] Faijes, M.; Perez, X.; Perez, O.; Planas, A. Glycosynthase activity of Bacillus licheniformis 1,3-1,4-beta-glucanase mutants: specificity, kinetics, and mechanism (2003), Biochemistry, 42, 13304-13318.
[Borriss 2003] Borriss, R.; Krah, M.; Brumer, H.3rd.; Kerzhner, M.A.; Ivanen, D.R.; Eneyskaya, E.V.; Elyakova, L.A.; Shishlyannikov, S.M.; Shabalin, K.A.; Neustroev, K.N. Enzymatic synthesis of 4-methylumbelliferyl (1-->3)-beta-D-glucooligosaccharides-new substrates for beta-1,3-1,4-D-glucanase (2003), Carbohydr. Res., 338, 1455-1467.
[Fairweather 2002] Fairweather, J.K.; Faijes, M.; Driguez, H.; Planas, A. Specificity studies of Bacillus 1,3-1,4-beta-glucanases and application to glycosynthase-catalyzed transglycosylation (2002), Chembiochem, 3, 866-873.
[Roulin 2002] Roulin, S.; Buchala, A.J.; Fincher, G.B. Induction of (1-3,1-4)-beta-D-glucan hydrolases in leaves of dark-incubated barley seedlings (2002), Planta, 215, 51-59.
[Stewart 2001] Stewart, R.J.; Varghese, J.N.; Garrett, T.P.J.; Hoj, P.B.; Fincher, G.B. Mutant barley (1-3,1-4)-beta-glucan endohydrolases with enhanced thermostability (2001), Protein Eng., 14, 245-253.
[Taylor 2005] Taylor, E.J.; Goyal, A.; Guerreiro, C.I.; Prates, J.A.; Money, V.A.; Ferry, N.; Morland, C.; Planas, A.; Macdonald, J.A.; Stick, R.V.; Gilbert, H.J.; Fontes, C.M.; Davies, G.J. How family 26 glycoside hydrolases orchestrate catalysis on different polysaccharides: structure and activity of a Clostridium thermocellum lichenase, CtLic26A (2005), J. Biol. Chem., 280, 32761-32767.
[McCarthy 2005] McCarthy, T.C.; Lalor, E.; Hanniffy, O.; Savage, A.V.; Tuohy, M.G. Comparison of wild-type and UV-mutant beta-glucanase-producing strains of Talaromyces emersonii with potential in brewing applications (2005), J. Ind. Microbiol. Biotechnol., 32, 125-134.
[Teng 2006] Teng, D.; Wang, J.H.; Fan, Y.; Yang, Y.L.; Tian, Z.G.; Luo, J.; Yang, G.P.; Zhang, F. Cloning of beta-1,3-1,4-glucanase gene from Bacillus licheniformis EGW039 (CGMCC 0635) and its expression in Escherichia coli BL21 (DE3) (2006), Appl. Microbiol. Biotechnol., 72, 705-712.
[Teng 2007] Teng, D.; Fan, Y.; Yang, Y.L.; Tian, Z.G.; Luo, J.; Wang, J.H. Codon optimization of Bacillus licheniformis beta-1,3-1,4-glucanase gene and its expression in Pichia pastoris (2007), Appl. Microbiol. Biotechnol., 74, 1074-1083.
[Liu 2007] Liu, J.R.; Yu, B.; Zhao, X.; Cheng, K.J. Coexpression of rumen microbial beta-glucanase and xylanase genes in Lactobacillus reuteri (2007), Appl. Microbiol. Biotechnol., 77, 117-124.
[Celestino 2006] Celestino, K.R.; Cunha, R.B.; Felix, C.R. Characterization of a beta-glucanase produced by Rhizopus microsporus var. microsporus, and its potential for application in the brewing industry (2006), BMC Biochem., 7, 23.
[Abdul Sattar Khan 2007] Abdul Sattar Khan, M.; Akbar, M.; Kitaoka, M.; Hayashi, K. A unique thermostable lichenase from Thermotoga maritima MSB8 with divergent substrate specificity (2007), Indian J. Biotechnol., 6, 315-320.
[Yoo 2007] Yoo, D.H.; Lee, B.H.; Chang, P.S.; Lee, H.G.; Yoo, S.H. Improved quantitative analysis of oligosaccharides from lichenase-hydrolyzed water-soluble barley beta-glucans by high-performance anion-exchange chromatography (2007), J. Agric. Food Chem., 55, 1656-1662.
[Gianinetti 2007] Gianinetti, A.; Ferrari, B.; Frigeri, P.; Stanca, A.M. In vivo modeling of beta-glucan degradation in contrasting barley (Hordeum vulgare L.) genotypes (2007), J. Agric. Food Chem., 55, 3158-3166.
[Beckmann 2006] Beckmann, L.; Simon, O.; Vahjen, W. Isolation and identification of mixed linked beta-glucan degrading bacteria in the intestine of broiler chickens and partial characterization of respective 1,3-1,4-beta-glucanase activities (2006), J. Basic Microbiol., 46, 175-185.
[Wang 2007] Wang, J.; Ruan, H.; Zhang, H.; Zhang, Q.; Zhang, H.; He, G.; Shen, S. Characterization of a thermostable and acidic-tolerable beta-glucanase from aerobic fungi Trichoderma koningii ZJU-T (2007), J. Food Sci., 72, C452-C456.
[Gargallo 2006] Gargallo, R.; Cedano, J.; Mozo-Villarias, A.; Querol, E.; Oliva, B. Study of the influence of temperature on the dynamics of the catalytic cleft in 1,3-1,4-beta-glucanase by molecular dynamics simulations (2006), J. Mol. Model., 12, 835-845.
[Apiraksakorn 2008] Apiraksakorn, J.; Nitisinprasert, S.; Levin, R.E. Grass degrading beta-1,3-1,4-D-glucanases from Bacillus subtilis GN156: purification and characterization of glucanase J1 and pJ2 possessing extremely acidic pI (2008), Appl. Biochem. Biotechnol., 149, 53-66.
[Fukamizo 2008] Fukamizo, T.; Hayashi, K.; Tamoi, M.; Fujimura, Y.; Kurotaki, H.; Kulminskaya, A.; Kitaoka, M. Enzymatic hydrolysis of 1,3-1,4-beta-glucosyl oligosaccharides by 1,3-1,4-beta-glucanase from Synechocystis PCC6803: a comparison with assays using polymer and chromophoric oligosaccharide substrates (2008), Arch. Biochem. Biophys., 478, 187-194.
[Yang 2008] Yang, S.; Qiaojuan, Y.; Jiang, Z.; Fan, G.; Wang, L. Biochemical characterization of a novel thermostable beta-1,3-1,4-glucanase (lichenase) from Paecilomyces thermophila (2008), J. Agric. Food Chem., 56, 5345-5351.
[Tsai 2008b] Tsai, L.C.; Chen, Y.N.; Shyur, L.F. Structural modeling of glucanase-substrate complexes suggests a conserved tyrosine is involved in carbohydrate recognition in plant 1,3-1,4-beta-D-glucanases (2008), J. Comput. Aided Mol. Des., 22, 915-923.
[Luo 2010] Luo, H.; Yang, J.; Yang, P.; Li, J.; Huang, H.; Shi, P.; Bai, Y.; Wang, Y.; Fan, Y.; Yao, B. Gene cloning and expression of a new acidic family 7 endo-beta-1,3-1,4-glucanase from the acidophilic fungus Bispora sp. MEY-1 (2010), Appl. Microbiol. Biotechnol., 85, 1015-1023.
[Hong 2009] Hong, M.R.; Kim, Y.S.; Joo, A.R.; Lee, J.K.; Kim, Y.S.; Oh, D.K. Purification and characterization of a thermostable beta-1,3-1,4-glucanase from Laetiporus sulphureus var. miniatus (2009), J. Microbiol. Biotechnol., 19, 818-822.
[Akiyama 2009] Akiyama, T.; Jin, S.; Yoshida, M.; Hoshino, T.; Opassiri, R.; Ketudat Cairns, J.R. Expression of an endo-(1,3;1,4)-beta-glucanase in response to wounding, methyl jasmonate, abscisic acid and ethephon in rice seedlings (2009), J. Plant Physiol., 166, 1814-1825.
[Hua 2010] Hua, C.; Yan, Q.; Jiang, Z.; Li, Y.; Katrolia, P. High-level expression of a specific beta-1,3-1,4-glucanase from the thermophilic fungus Paecilomyces thermophila in Pichia pastoris (2010), Appl. Microbiol. Biotechnol., 88, 509-518.
[Huang 2012] Huang, J.W.; Cheng, Y.S.; Ko, T.P.; Lin, C.Y.; Lai, H.L.; Chen, C.C.; Ma, Y.; Zheng, Y.; Huang, C.H.; Zou, P.; Liu, J.R.; Guo, R.T. Rational design to improve thermostability and specific activity of the truncated Fibrobacter succinogenes 1,3-1,4-beta-D-glucanase (2012), Appl. Microbiol. Biotechnol., 94, 111-121.
[Sun 2011] Sun, J.; Wang, H.; Lv, W.; Ma, C.; Lou, Z.; Dai, Y. Construction and characterization of a fusion beta-1,3-1,4-glucanase to improve hydrolytic activity and thermostability (2011), Biotechnol. Lett., 33, 2193-2199.
[Jung 2010] Jung, Y.J.; Lee, Y.S.; Park, I.H.; Chandra, M.S.; Kim, K.K.; Choi, Y.L. Molecular cloning, purification and characterization of thermostable beta-1,3-1,4 glucanase from Bacillus subtilis A8-8 (2010), Indian J. Biochem. Biophys., 47, 203-210.
[Zhang 2014] Zhang, L.; Zhao, P.; Chen, C.C.; Huang, C.H.; Ko, T.P.; Zheng, Y.; Guo, R.T. Preliminary X-ray diffraction analysis of a thermophilic beta-1,3-1,4-glucanase from Clostridium thermocellum (2014), Acta Crystallogr. Sect. F, 70, 946-948.
[van Lieshout 2012] van Lieshout, J.F.; Perez Gutierrez, O.N.; Vroom, W.; Planas, A.; de Vos, W.M.; van der Oost, J.; Koutsopoulos, S. Thermal stabilization of an endoglucanase by cyclization (2012), Appl. Biochem. Biotechnol., 167, 2039-2053.
[Wang 2014] Wang, J.; Niu, C.; Liu, X.; Chen, X.; Li, Q. Characterization of a new 1,3-1,4-beta-glucanase gene from Bacillus tequilensis CGX5-1 (2014), Appl. Biochem. Biotechnol., 173, 826-837.
[Hung 2012] Hung, Y.L.; Chen, H.J.; Liu, J.C.; Chen, Y.C. Catalytic efficiency diversification of duplicate beta-1,3-1,4-glucanases from Neocallimastix patriciarum J11 (2012), Appl. Environ. Microbiol., 78, 4294-4300.
[Cheng 2014a] Cheng, Y.S.; Huang, C.H.; Chen, C.C.; Huang, T.Y.; Ko, T.P.; Huang, J.W.; Wu, T.H.; Liu, J.R.; Guo, R.T. Structural and mutagenetic analyses of a 1,3-1,4-beta-glucanase from Paecilomyces thermophila (2014), Biochim. Biophys. Acta, 1844, 366-373.
[Masilamani 2013] Masilamani, R.; Sharma, O.P.; Muthuvel, S.K.; Natarajan, S. Cloning, expression of beta-1,3-1,4 glucanase from Bacillus subtilis SU40 and the effect of calcium ion on the stability of recombinant enzyme: in vitro and in silico analysis (2013), Bioinformation, 9, 958-962.
[Kim 2013] Kim, Y.R.; Kim, E.Y.; Lee, J.M.; Kim, J.K.; Kong, I.S. Characterisation of a novel Bacillus sp. SJ-10 beta-1,3-1,4-glucanase isolated from jeotgal, a traditional Korean fermented fish (2013), Bioprocess Biosyst. Eng., 36, 721-727.
[Niu 2014] Niu, C.; Zhu, L.; Wang, J.; Li, Q. Simultaneous enhanced catalytic activity and thermostability of a 1,3-1,4-beta-glucanase from Bacillus amyloliqueformis by chemical modification of lysine residues (2014), Biotechnol. Lett., 36, 2453-2460.
[Cheng 2014b] Cheng, R.; Xu, L.; Wang, S.; Wang, Y.; Zhang, J. Recombinant expression and characterization of an acid-, alkali- and salt-tolerant beta-1,3-1,4-glucanase from Paenibacillus sp. S09 (2014), Biotechnol. Lett., 36, 797-803.
[Na 2015] Na, H.B.; Jung, W.K.; Jeong, Y.S.; Kim, H.J.; Kim, S.K.; Kim, J.; Yun, H.D.; Lee, J.K.; Kim, H. Characterization of a GH family 8 beta-1,3-1,4-glucanase with distinctive broad substrate specificity from Paenibacillus sp. X4 (2015), Biotechnol. Lett., 37, 643-655.
[Elgharbi 2013] Elgharbi, F.; Hmida-Sayari, A.; Sahnoun, M.; Kammoun, R.; Jlaeil, L.; Hassairi, H.; Bejar, S. Purification and biochemical characterization of a novel thermostable lichenase from Aspergillus niger US368 (2013), Carbohydr. Polym., 98, 967-975.
[Tang 2012] Tang, Y.; Yang, S.; Yan, Q.; Zhou, P.; Cui, J.; Jiang, Z. Purification and characterization of a novel beta-1,3-1,4-glucanase (lichenase) from thermophilic Rhizomucor miehei with high specific activity and its gene sequence (2012), J. Agric. Food Chem., 60, 2354-2361.
[Labourel 2014] Labourel, A.; Jam, M.; Jeudy, A.; Hehemann, J.H.; Czjzek, M.; Michel, G. The beta-glucanase ZgLamA from Zobellia galactanivorans evolved a bent active site adapted for efficient degradation of algal laminarin (2014), J. Biol. Chem., 289, 2027-2042.
[Jia 2012] Jia, H.; Li, Y.; Liu, Y.; Yan, Q.; Yang, S.; Jiang, Z. Engineering a thermostable beta-1,3-1,4-glucanase from Paecilomyces thermophila to improve catalytic efficiency at acidic pH (2012), J. Biotechnol., 159, 50-55.
[Yang 2014] Yang, S.; Xiong, H.; Yan, Q.; Yang, H.; Jiang, Z. Purification and characterization of a novel alkaline beta-1,3-1,4-glucanase (lichenase) from thermophilic fungus Malbranchea cinnamomea (2014), J. Ind. Microbiol. Biotechnol., 41, 1487-1495.
[Kim 2014] Kim, S.Y.; Oh, D.B.; Kwon, O. Characterization of a lichenase isolated from soil metagenome (2014), J. Microbiol. Biotechnol., 24, 1699-1706.
[Chaari 2012] Chaari, F.; Bhiri, F.; Blibech, M.; Maktouf, S.; Ellouz-Chaabouni, S.; Ellouz-Ghorbel, R. Potential application of two thermostable lichenases from a newly isolated Bacillus licheniformis UEB CF: purification and characterization (2012), Process Biochem., 47, 509-516.
[Chaari 2014] Chaari, F.; Belghith-Fendri, L.; Blibech, M.; Driss, D.; Ellouzi, S.; Sameh, M.; Ellouz-Chaabouni, S. Biochemical characterization of a lichenase from Penicillium occitanis Pol6 and its potential application in the brewing industry (2014), Process Biochem., 49, 1040-1046.
[Lee 2017a] Lee, J.M.; Moon, S.Y.; Kim, Y.R.; Kim, K.W.; Lee, B.J.; Kong, I.S. Improvement of thermostability and halostability of beta-1,3-1,4-glucanase by substituting hydrophobic residue for Lys(48) (2017), Int. J. Biol. Macromol., 94, 594-602.
[Lafond 2016] Lafond, M.; Sulzenbacher, G.; Freyd, T.; Henrissat, B.; Berrin, J.G.; Garron, M.L. The quaternary structure of a glycoside hydrolase dictates specificity toward beta-glucans (2016), J. Biol. Chem., 291, 7183-7194.
[Fernandes 2016] Fernandes, V.; Costa, M.; Ribeiro, T.; Serrano, L.; Cardoso, V.; Santos, H.; Lordelo, M.; Ferreira, L.; Fontes, C. 1,3-1,4-beta-Glucanases and not 1,4-beta-glucanases improve the nutritive value of barley-based diets for broilers (2016), Anim. Feed Sci. Technol., 211, 153-163 .
[Baek 2017] Baek, S.C.; Ho, T.H.; Lee, H.W.; Jung, W.K.; Gang, H.S.; Kang, L.W.; Kim, H. Improvement of enzyme activity of beta-1,3-1,4-glucanase from Paenibacillus sp. X4 by error-prone PCR and structural insights of mutated residues (2017), Appl. Microbiol. Biotechnol., 101, 4073-4083 .
[Gao 2016] Gao, Z. Purification and characterization of a novel lichenase from Bacillus licheniformis GZ-2 (2016), Biotechnol. Appl. Biochem., 63, 249-256 .
[Niu 2017] Niu, C.; Zhu, L.; Hill, A.; Alex Speers, R.; Li, Q. Construction of a highly thermostable 1,3-1,4-beta-glucanase by combinational mutagenesis and its potential application in the brewing industry (2017), Biotechnol. Lett., 39, 113-122 .
[Cho 2018] Cho, H.J.; Jang, W.J.; Moon, S.Y.; Lee, J.M.; Kim, J.H.; Han, H.S.; Kim, K.W.; Lee, B.J.; Kong, I.S. Immobilization of beta-1,3-1,4-glucanase from Bacillus sp. on porous silica for production of beta-glucooligosaccharides (2018), Enzyme Microb. Technol., 110, 30-37 .
[Zhang 2017] Zhang, B.; Liu, Y.; Yang, H.; Yan, Q.; Yang, S.; Jiang, Z.Q.; Li, S. Biochemical properties and application of a novel beta-1,3-1,4-glucanase from Paenibacillus barengoltzii (2017), Food Chem., 234, 68-75 .
[Lee 2017b] Lee, J.M.; Moon, S.Y.; Kim, Y.R.; Kim, K.W.; Lee, B.J.; Kong, I.S. Improvement of thermostability and halostability of endo-1,3-1,4-glucanase by substituting hydrophobic residue for Lys (2017), Int. J. Biol. Macromol., 94, 594-602 .
[Elgharbi 2017] Elgharbi, F.; Ben Hlima, H.; Ameri, R.; Bejar, S.; Hmida-Sayari, A. A trimeric and thermostable lichenase from B. pumilus US570 strain Biochemical and molecular characterization (2017), Int. J. Biol. Macromol., 95, 273-280 .
[Niu 2016a] Niu, Q.; Zhang, G.; Zhang, L.; Ma, Y.; Shi, Q.; Fu, W. Purification and characterization of a thermophilic 1,3-1,4-beta-glucanase from Bacillus methylotrophicus S2 isolated from booklice (2016), J. Biosci. Bioeng., 121, 503-508 .
[Niu 2016b] Niu, C.; Zhu, L.; Xu, X.; Li, Q. Rational design of disulfide bonds increases thermostability of a mesophilic 1,3-1,4-beta-glucanase from Bacillus terquilensis (2016), PLoS ONE, 11, e0154036 .
[Khan 2007] Khan, M.; Akbar, M.; Kitaoka, M.; Hayashi, K. A unique thermostable lichenase from Thermotoga maritima MSB8 with divergent substrate specificity (2007), Indian J. Biotechnol., 6, 315-320 .
[Yan 2018] Yan, Q.; Yang, H.; Jiang, Z.; Liu, E.; Yang, S. A novel thermostable beta-1,3-1,4-glucanase from Thermoascus aurantiacus and its application in oligosaccharide production from oat bran (2018), Carbohydr. Res., 469, 31-37 .
[Ali 2019] Ali, B.; Yi, Z.; Fang, Y.; Chen, L.; He, K.; Liu, D.; Luo, H.; Zhao, D.; Zheng, J.; He, H.; Jin, Y.; Zhao, H. Characterization of a fungal thermostable endoglucanase from Chinese Nong-flavor daqu by metatranscriptomic method (2019), Int. J. Biol. Macromol., 121, 183-190 .
[Chaari 2019] Chaari, F.; Chaabouni, S.E. Fungal beta-1,3-1,4-glucanases production, proprieties and biotechnological applications (2019), J. Sci. Food. Agric., 99, 2657-2664 .
[Bernardi 2018] Bernardi, A.V.; de Gouvea, P.F.; Gerolamo, L.E.; Yonamine, D.K.; de Lourdes de Lima Balico, L.; Uyemura, S.A.; Dinamarco, T.M. Functional characterization of GH7 endo-1,4-beta-glucanase from Aspergillus fumigatus and its potential industrial application (2018), Protein Expr. Purif., 150, 1-11 .
[Schroeder 2018] Schroeder, C.; Burkhardt, C.; Busch, P.; Schirrmacher, G.; Claren, J.; Antranikian, G. Characterization of a theme C glycoside hydrolase family 9 endo-beta-glucanase from a biogas reactor metagenome (2018), Protein J., 37, 454-460 .
[Yuan 2020] Yuan, Y.; Zhang, X.; Zhang, H.; Wang, W.; Zhao, X.; Gao, J.; Zhou, Y. Degradative GH5 beta-1,3-1,4-glucanase PpBglu5A for glucan in Paenibacillus polymyxa KF-1 (2020), Process Biochem., 98, 183-192.